Relations of Homo sapiens CPT1C in Recon X, through Pathway Commons
Pathway Commons derived these pairs by rule from the database's reactions. Any PMIDs belong to those reactions, and may not test the pair.

CPT1C catalyses a step that follows the step catalysed by AACS [PMID 44, 3955080, 7551818, 7977144, 8214594, 8491807 and 31 more]; AANAT [PMID 44, 3955080, 7551818, 7977144, 8214594, 8491807 and 31 more]; ABCD1 [PMID 1988962, 17039367, 18854420]; ACACA [PMID 12651823, 18192268]; ACACB [PMID 12651823, 18192268]; ACAT2 [PMID 44, 3955080, 7551818, 7977144, 8214594, 8491807 and 29 more]; ACOT12 [PMID 44, 3955080, 6109001, 7551818, 7977144, 8214594 and 31 more]; ACOT6 [PMID 44, 1988962, 3955080, 7551818, 7977144, 8214594 and 40 more]; ACP2 [PMID 44, 3741411, 3955080, 6884990, 7551818, 7977144 and 34 more]; ACP3 [PMID 44, 3741411, 3955080, 6884990, 7551818, 7977144 and 34 more]; ACP5 [PMID 44, 3741411, 3955080, 6884990, 7551818, 7977144 and 34 more]; ACP6 [PMID 44, 3741411, 3955080, 6884990, 7551818, 7977144 and 34 more]; ACSL1 [PMID 44, 1531127, 1988962, 3955080, 7551818, 7977144 and 32 more]; ACSL3 [PMID 44, 1531127, 1988962, 3955080, 7551818, 7977144 and 31 more]; ACSL4 [PMID 44, 1988962, 3955080, 7551818, 7977144, 8214594 and 30 more]; ACSL5 [PMID 1531127, 1988962]; ACSS2 [PMID 10843999, 12623130, 20056909]; AGPAT1 [PMID 44, 838734, 3955080, 7551818, 7977144, 8214594 and 29 more]; AGPAT2 [PMID 44, 3955080, 7551818, 7977144, 8214594, 8491807 and 28 more]; AGPAT4 [PMID 44, 3955080, 6361812, 7551818, 7977144, 8132483 and 31 more]; AGPAT5 [PMID 44, 3955080, 7551818, 7977144, 8214594, 8491807 and 28 more]; ALDH1A3 [PMID 44, 3955080, 6884990, 7551818, 7977144, 8214594 and 30 more]; ALDH3A1 [PMID 44, 3955080, 6884990, 7551818, 7977144, 8214594 and 30 more]; ALDH3B1 [PMID 44, 3955080, 6884990, 7551818, 7977144, 8214594 and 30 more]; ALDH3B2 [PMID 44, 3955080, 6884990, 7551818, 7977144, 8214594 and 30 more].
CPT1C catalyses a step that follows the step catalysed by ALPG [PMID 44, 3741411, 3955080, 6884990, 7551818, 7977144 and 34 more]; ALPI [PMID 44, 3741411, 3955080, 6884990, 7551818, 7977144 and 34 more]; ALPL [PMID 44, 3741411, 3955080, 6884990, 7551818, 7977144 and 34 more]; ALPP [PMID 44, 3741411, 3955080, 6884990, 7551818, 7977144 and 34 more]; BAAT [PMID 44, 1988962, 3955080, 7551818, 7977144, 8214594 and 42 more]; BBOX1 [PMID 44, 1988962, 3955080, 7551818, 7977144, 8214594 and 31 more]; CHAT [PMID 44, 3955080, 7551818, 7977144, 8214594, 8491807 and 29 more]; COASY [PMID 44, 3955080, 7551818, 7977144, 8214594, 8491807 and 29 more]; CPT1A [PMID 44, 1988962, 3955080, 7551818, 7977144, 8214594 and 32 more]; CPT1B [PMID 44, 1988962, 3955080, 7551818, 7977144, 8214594 and 31 more]; CPT2 [PMID 44, 1528846, 1988962, 3955080, 7551818, 7977144 and 31 more]; DBI [PMID 44, 7977144, 8001684, 8214594, 8491807, 8496747 and 11 more]; DGAT1 [PMID 44, 3955080, 7551818, 7977144, 8214594, 8491807 and 29 more]; DGAT2 [PMID 44, 3955080, 7551818, 7977144, 8214594, 8491807 and 29 more]; EGFR [PMID 6361812, 8132483, 14598172, 18175080, 20591710]; ELOVL2 [PMID 6361812, 8132483, 12371743, 14598172, 18175080, 20591710]; ELOVL4 [PMID 44, 3955080, 7551818, 7977144, 8214594, 8491807 and 31 more]; ELOVL5 [PMID 6361812, 8132483, 10970790, 14598172, 18175080, 20591710]; ELOVL6 [PMID 6361812, 8132483, 11567032, 14598172, 18175080, 20591710]; ENPP1 [PMID 44, 3741411, 3955080, 6884990, 7551818, 7977144 and 34 more]; ESCO1 [PMID 6361812, 8132483, 14598172, 18175080, 20591710]; ESCO2 [PMID 6361812, 8132483, 14598172, 18175080, 20591710]; FADS1 [PMID 1988962]; FADS2; FASN [PMID 44, 1988962, 2669958, 3955080, 7551818, 7567999 and 33 more].
CPT1C catalyses a step that follows the step catalysed by GNPAT [PMID 44, 3955080, 7551818, 7977144, 8214594, 8491807 and 30 more]; GNPNAT1 [PMID 44, 3955080, 7551818, 7977144, 8214594, 8491807 and 28 more]; GPAT4 [PMID 44, 3955080, 7551818, 7977144, 8214594, 8491807 and 28 more]; GPD2 [PMID 44, 1924964, 2009071, 2884217, 3955080, 7341659 and 34 more]; HIBCH [PMID 44, 3955080, 7551818, 7977144, 8214594, 8491807 and 30 more]; HMGCR [PMID 44, 3955080, 6833883, 7551818, 7977144, 8214594 and 32 more]; HMGCS1 [PMID 44, 1358203, 3955080, 7551818, 7913309, 7977144 and 30 more]; HMGCS2 [PMID 44, 1358203, 3955080, 7551818, 7893153, 7977144 and 30 more]; HYAL3 [PMID 6361812, 8132483, 14598172, 18175080, 20591710]; IDH1 [PMID 44, 1735445, 1988962, 2355017, 3955080, 6361812 and 34 more]; IDH2 [PMID 44, 1735445, 1988962, 2355017, 3955080, 6361812 and 34 more]; LEFTY1 [PMID 44, 438652, 3955080, 6173037, 7551818, 7977144 and 33 more]; LPGAT1 [PMID 6361812, 8132483, 14598172, 18175080, 20591710]; MBOAT2 [PMID 6361812, 8132483, 14598172, 18175080, 20591710]; MBOAT7 [PMID 6361812, 8132483, 14598172, 18175080, 20591710]; MLYCD [PMID 12123667, 12955715, 20056909]; MOGAT1 [PMID 44, 3955080, 7551818, 7977144, 8214594, 8491807 and 28 more]; MOGAT2 [PMID 44, 3955080, 7551818, 7977144, 8214594, 8491807 and 28 more]; NUDT12 [PMID 44, 3741411, 3955080, 6884990, 7551818, 7977144 and 34 more]; OXSM [PMID 6361812, 8132483, 14598172, 18175080, 20591710]; PIGW [PMID 44, 3955080, 7551818, 7977144, 8214594, 8491807 and 29 more]; PNP [PMID 6087295, 9305963, 15748706]; PNPLA3 [PMID 6361812, 8132483, 14598172, 18175080, 20591710]; PYCR1 [PMID 44, 438652, 3955080, 6173037, 7551818, 7977144 and 33 more]; PYCR2 [PMID 44, 438652, 3955080, 6173037, 7551818, 7977144 and 33 more].
CPT1C catalyses a step that follows the step catalysed by PYCR3 [PMID 44, 438652, 3955080, 6173037, 7551818, 7977144 and 33 more]; RPL14 [PMID 10479480]; RRM1 [PMID 1988962, 15907797, 17530838, 18286258]; RRM2 [PMID 1988962, 15907797, 17530838, 18286258]; RRM2B [PMID 1988962, 15907797, 17530838, 18286258]; SAT1 [PMID 44, 3955080, 7551818, 7873553, 7977144, 8214594 and 30 more]; SAT2 [PMID 44, 3955080, 7551818, 7977144, 8214594, 8491807 and 29 more]; SCD [PMID 1988962, 14967823]; SLC22A5 [PMID 44, 1988962, 3955080, 7551818, 7977144, 8214594 and 33 more]; SLC25A16 [PMID 44, 3955080, 7551818, 7977144, 8214594, 8491807 and 29 more]; SLC25A20 [PMID 44, 1988962, 3955080, 7551818, 7977144, 8214594 and 31 more]; SLC27A2 [PMID 44, 3955080, 7551818, 7977144, 8214594, 8491807 and 33 more]; SLC27A3 [PMID 16357361, 16868315, 17495600, 17901542]; SLC27A4 [PMID 9, 2009, 1988962, 10518211, 12856180, 16357361 and 4 more]; SLC27A5 [PMID 16357361, 16868315, 17495600, 17901542]; SLC27A6 [PMID 16357361, 16868315, 17495600, 17901542]; SLC33A1 [PMID 44, 3955080, 6361812, 7551818, 7977144, 8132483 and 31 more]; SOAT1 [PMID 44, 3955080, 7551818, 7977144, 8214594, 8407899 and 32 more]; SOAT2 [PMID 44, 3955080, 7551818, 7977144, 8214594, 8491807 and 29 more]; SPTLC1 [PMID 44, 3955080, 7551818, 7977144, 8214594, 8491807 and 29 more]; SPTLC2 [PMID 44, 3955080, 7551818, 7977144, 8214594, 8491807 and 29 more]; TAFAZZIN [PMID 6361812, 8132483, 14598172, 18175080, 20591710].
CPT1C catalyses a step that precedes the step catalysed by AACS [PMID 44, 1988962, 3955080, 7551818, 7977144, 8214594 and 32 more]; ACAT2 [PMID 44, 1988962, 3955080, 7551818, 7977144, 8214594 and 31 more]; ACLY [PMID 44, 1988962, 2295639, 3955080, 7551818, 7977144 and 32 more]; ACOT12 [PMID 44, 238571, 1988962, 2901103, 3955080, 7551818 and 34 more]; ACOT6 [PMID 44, 1988962, 3955080, 7551818, 7977144, 8214594 and 40 more]; ACP2 [PMID 44, 1988962, 3741411, 3955080, 6884990, 7551818 and 36 more]; ACP3 [PMID 44, 1988962, 3741411, 3955080, 6884990, 7551818 and 36 more]; ACP5 [PMID 44, 1988962, 3741411, 3955080, 6884990, 7551818 and 36 more]; ACP6 [PMID 44, 1988962, 3741411, 3955080, 6884990, 7551818 and 36 more]; ACSBG2 [PMID 44, 1988962, 3955080, 7551818, 7977144, 8214594 and 32 more]; ACSL1 [PMID 44, 1531127, 1988962, 3955080, 7551818, 7977144 and 33 more]; ACSL3 [PMID 44, 1531127, 1988962, 3955080, 7551818, 7977144 and 32 more]; ACSL4 [PMID 44, 1988962, 3955080, 7551818, 7977144, 8214594 and 31 more]; ACSL5 [PMID 44, 1531127, 1988962, 3955080, 7551818, 7977144 and 31 more]; ACSS2 [PMID 44, 1988962, 3955080, 7551818, 7977144, 8214594 and 32 more]; AGPAT4 [PMID 44, 3955080, 6361812, 7551818, 7977144, 8132483 and 31 more]; ALDH1A3 [PMID 44, 1988962, 3955080, 6884990, 7551818, 7977144 and 32 more]; ALDH3A1 [PMID 44, 1988962, 3955080, 6884990, 7551818, 7977144 and 32 more]; ALDH3B1 [PMID 44, 1988962, 3955080, 6884990, 7551818, 7977144 and 32 more]; ALDH3B2 [PMID 44, 1988962, 3955080, 6884990, 7551818, 7977144 and 32 more]; ALPG [PMID 44, 1988962, 3741411, 3955080, 6884990, 7551818 and 36 more]; ALPI [PMID 44, 1988962, 3741411, 3955080, 6884990, 7551818 and 36 more]; ALPL [PMID 44, 1988962, 3741411, 3955080, 6884990, 7551818 and 36 more]; ALPP [PMID 44, 1988962, 3741411, 3955080, 6884990, 7551818 and 36 more]; BAAT [PMID 44, 1988962, 3955080, 7551818, 7977144, 8214594 and 42 more].
CPT1C catalyses a step that precedes the step catalysed by CHAT [PMID 44, 1988962, 3955080, 7551818, 7977144, 8214594 and 31 more]; CPT1A [PMID 44, 1988962, 3955080, 7551818, 7977144, 8214594 and 31 more]; CPT1B [PMID 44, 1988962, 3955080, 7551818, 7977144, 8214594 and 31 more]; CPT2 [PMID 44, 1528846, 1988962, 3955080, 7551818, 7977144 and 31 more]; DBI [PMID 44, 7977144, 8001684, 8930414, 11859412, 14518824 and 6 more]; EGFR [PMID 44, 3955080, 6361812, 7551818, 7977144, 8132483 and 31 more]; ELOVL2 [PMID 44, 3955080, 6361812, 7551818, 7977144, 8132483 and 31 more]; ELOVL4 [PMID 11138005, 12651823, 15189125, 18192268]; ELOVL5 [PMID 44, 3955080, 6361812, 7551818, 7977144, 8132483 and 31 more]; ELOVL6 [PMID 44, 3955080, 6361812, 7551818, 7977144, 8132483 and 31 more]; ENPP1 [PMID 44, 1988962, 3741411, 3955080, 6884990, 7551818 and 36 more]; ESCO1 [PMID 44, 3955080, 6361812, 7551818, 7977144, 8132483 and 31 more]; ESCO2 [PMID 44, 3955080, 6361812, 7551818, 7977144, 8132483 and 31 more]; FASN [PMID 44, 1988962, 2669958, 3955080, 7551818, 7977144 and 33 more]; GLYCTK [PMID 44, 1988962, 3955080, 4561013, 7551818, 7977144 and 32 more]; GPD2 [PMID 44, 1924964, 1988962, 2009071, 2884217, 3955080 and 35 more]; GUK1 [PMID 15748706]; HYAL3 [PMID 44, 3955080, 6361812, 7551818, 7977144, 8132483 and 31 more]; IDH1 [PMID 44, 1735445, 1988962, 2355017, 3955080, 6361812 and 34 more]; IDH2 [PMID 44, 1735445, 1988962, 2355017, 3955080, 6361812 and 34 more]; LEFTY1 [PMID 44, 438652, 1988962, 3955080, 6173037, 7551818 and 35 more]; LPGAT1 [PMID 44, 3955080, 6361812, 7551818, 7977144, 8132483 and 31 more]; MBOAT2 [PMID 44, 3955080, 6361812, 7551818, 7977144, 8132483 and 31 more]; MBOAT7 [PMID 44, 3955080, 6361812, 7551818, 7977144, 8132483 and 31 more]; MLYCD [PMID 12651823, 18192268].
CPT1C catalyses a step that precedes the step catalysed by NUDT12 [PMID 44, 1988962, 3741411, 3955080, 6884990, 7551818 and 36 more]; OXSM [PMID 44, 3955080, 6361812, 7551818, 7977144, 8132483 and 31 more]; PNPLA3 [PMID 44, 3955080, 6361812, 7551818, 7977144, 8132483 and 31 more]; PYCR1 [PMID 44, 438652, 1988962, 3955080, 6173037, 7551818 and 35 more]; PYCR2 [PMID 44, 438652, 1988962, 3955080, 6173037, 7551818 and 35 more]; PYCR3 [PMID 44, 438652, 1988962, 3955080, 6173037, 7551818 and 35 more]; SLC22A4 [PMID 44, 3955080, 7551818, 7977144, 8214594, 8491807 and 29 more]; SLC22A5 [PMID 44, 3955080, 7551818, 7977144, 8214594, 8491807 and 31 more]; SLC25A16 [PMID 44, 1988962, 3955080, 7551818, 7977144, 8214594 and 31 more]; SLC25A20 [PMID 1988962, 8214594, 8491807, 8496747, 14598172, 15060085 and 3 more]; SLC27A2 [PMID 44, 1988962, 3955080, 7551818, 7977144, 8214594 and 37 more]; SLC27A3 [PMID 44, 1988962, 3955080, 7551818, 7977144, 8214594 and 34 more]; SLC27A4 [PMID 9, 44, 2009, 1988962, 3955080, 7551818 and 40 more]; SLC27A5 [PMID 44, 1988962, 3955080, 7551818, 7977144, 8214594 and 34 more]; SLC27A6 [PMID 44, 1988962, 3955080, 7551818, 7977144, 8214594 and 34 more]; SLC33A1 [PMID 44, 3955080, 6361812, 7551818, 7977144, 8132483 and 31 more]; TAFAZZIN [PMID 44, 3955080, 6361812, 7551818, 7977144, 8132483 and 31 more].
CPT1C controls consumption of (15Z)-tetracosenoyl-CoA; (4Z,7Z,10Z,13Z,16Z)-docosapentaenoyl-CoA; (4Z,7Z,10Z,13Z,16Z,19Z)-docosahexaenoyl-CoA [PMID 1988962]; (5Z,8Z,11Z,14Z,17Z)-icosapentaenoyl-CoA; (6Z,9Z,12Z,15Z)-octadecatetraenoyl-CoA; (6Z,9Z,12Z,15Z,18Z)-tetracosapentaenoyl-CoA; (7Z,10Z,13Z,16Z,19Z)-docosapentaenoyl-CoA; (9Z,12Z,15Z,18Z)-tetracosatetraenoyl-CoA; (9Z,12Z,15Z,18Z,21Z)-Tetracosaheptaenoyl-CoA; (E)-hexadec-2-enoyl-CoA(4-); (R)-3-hydroxybutanoyl-CoA(4-) [PMID 17442642]; (R)-carnitine [PMID 44, 1988962, 3955080, 7551818, 7977144, 8214594 and 30 more]; (S)-3-hydroxydecanoyl-CoA [PMID 44]; (S)-3-hydroxylauroyl-CoA [PMID 44]; (S)-3-hydroxyoctadecanoyl-CoA [PMID 7977144]; (S)-3-hydroxypalmitoyl-CoA [PMID 44]; (S)-3-hydroxytetradecanoyl-CoA; 2'-deoxyguanosine [PMID 15748706]; 2-methylcrotonoyl-CoA(4-) [PMID 8930414, 14518824]; 3-hydroxydecanoylcarnitine [PMID 44]; 3-hydroxydodecanoylcarnitine [PMID 44]; 3-hydroxyhexadecanoylcarnitine [PMID 44]; 3-hydroxyisovaleryl-CoA; O-butanoylcarnitine [PMID 18175080, 20591710]; O-octanoyl-L-carnitine [PMID 20413428, 21083904].
CPT1C controls consumption of adipoyl-CoA; all-cis-icosa-8,11,14-trienoyl-CoA; alpha-linolenoyl-CoA; arachidonoyl-CoA(4-) [PMID 1988962]; butyryl-CoA(4-) [PMID 18175080, 20591710]; coenzyme A(4-) [PMID 44, 3955080, 7551818, 7977144, 8214594, 8491807 and 28 more]; decanoyl-CoA(4-) [PMID 18075239, 18767270]; gamma-linolenoyl-CoA(4-); glutaryl-CoA(5-) [PMID 16602100]; hexacosanoyl-CoA; icosanoyl-CoA; isovaleryl-CoA(4-) [PMID 20591710, 20807522]; lauroyl-CoA(4-) [PMID 3955080, 9498103, 12828998]; malonyl-CoA(5-) [PMID 12651823, 18192268]; myristoyl-CoA(4-) [PMID 12403251, 15653102, 19137688]; octanoyl-CoA(4-) [PMID 20413428, 21083904]; palmitoyl-CoA(4-) [PMID 1988962]; propionyl-CoA(4-) [PMID 20056909]; stearoyl-CoA(4-) [PMID 1988962]; succinyl-CoA(5-) [PMID 15060085]; tetracosanoyl-CoA; trans-2-octadecenoyl-CoA; trans-dodec-2-enoyl-CoA(4-) [PMID 18678604]; trans-oct-2-enoyl-CoA.
CPT1C controls production of (2E)-hexadecenoylcarnitine; (9E)-octadec-9-enoylcarnitine; (R)-3-hydroxybutanoyl-CoA(4-) [PMID 17442642]; (R)-carnitine [PMID 44, 3955080, 7551818, 7977144, 8214594, 8491807 and 28 more]; (S)-3-hydroxydecanoyl-CoA [PMID 44]; (S)-3-hydroxylauroyl-CoA [PMID 44]; (S)-3-hydroxyoctadecanoyl-CoA [PMID 7977144]; (S)-3-hydroxypalmitoyl-CoA [PMID 44]; (S)-3-hydroxytetradecanoyl-CoA; 2'-deoxyguanosine 5'-monophosphate(2-) [PMID 15748706]; 2-methylcrotonoyl-CoA(4-) [PMID 8930414, 14518824]; 3-hydroxydecanoylcarnitine [PMID 44]; 3-hydroxydodecanoylcarnitine [PMID 44]; 3-hydroxyhexadecanoylcarnitine [PMID 44]; 3-hydroxyisovaleryl-CoA; Alpha-Linolenyl carnitine; Cervonyl carnitine [PMID 1988962]; Hexacosanoyl Carnitine; Nervonyl carnitine; O-butanoylcarnitine [PMID 18175080, 20591710]; O-heptadecanoylcarnitine [PMID 1988962]; O-octanoyl-L-carnitine [PMID 20413428, 21083904]; O-palmitoyl-L-carnitine [PMID 1988962]; Stearidonyl carnitine; Timnodonyl carnitine.
CPT1C controls production of adipoyl-CoA; butyryl-CoA(4-) [PMID 18175080, 20591710]; coenzyme A(4-) [PMID 44, 1988962, 3955080, 7551818, 7977144, 8214594 and 30 more]; decanoyl-CoA(4-) [PMID 18075239, 18767270]; dihomo-gamma-linolenyl carnitine; gamma-Linolenyl carnitine; glutaryl-CoA(5-) [PMID 16602100]; isovaleryl-CoA(4-) [PMID 20591710, 20807522]; lauroyl-CoA(4-) [PMID 3955080, 9498103, 12828998]; malonyl-CoA(5-) [PMID 12651823, 18192268]; myristoyl-CoA(4-) [PMID 12403251, 15653102, 19137688]; octanoyl-CoA(4-) [PMID 20413428, 21083904]; stearoylcarnitine [PMID 1988962]; succinyl-CoA(5-) [PMID 15060085]; tetracosatetraenoyl carnitine; trans-dodec-2-enoyl-CoA(4-) [PMID 18678604]; trans-oct-2-enoyl-CoA.